Organism: Arabidopsis thaliana
Source: PlantGSEA

Genes (12):
ADR1-L1, AT1G58390, AT1G58807, AT1G58848, AT1G59124, AT1G59218, AT3G25510, AT4G38780, AT5G43530, DAR4, RGD3, SUS2

Putative targets of At5g25610_3237 by Wang et al. Prediction and identification of Arabidopsis thaliana microRNAs and their mRNA targets, Genome Biology 2004, 5:R65

Set: WANG_AT5G25610_3237
Background: A class of eukaryotic non-coding RNAs termed microRNAs (miRNAs) interact with target mRNAs by sequence complementarity to regulate their expression. The low abundance of some miRNAs and their time- and tissue-specific expression patterns make experimental miRNA identification difficult. We present here a computational method for genome-wide prediction of Arabidopsis thaliana microRNAs and their target mRNAs. This method uses characteristic features of known plant miRNAs as criteria to search for miRNAs conserved between Arabidopsis and Oryza sativa. Extensive sequence complementarity between miRNAs and their target mRNAs is used to predict miRNA-regulated Arabidopsis transcripts. Results: Our prediction covered 63% of known Arabidopsis miRNAs and identified 83 new miRNAs. Evidence for the expression of 25 predicted miRNAs came from northern blots, their presence in the Arabidopsis Small RNA Project database, and massively parallel signature sequencing (MPSS) data. Putative targets functionally conserved between Arabidopsis and O. sativa were identified for most newly identified miRNAs. Independent microarray data showed that the expression levels of some mRNA targets anti-correlated with the accumulation pattern of their corresponding regulatory miRNAs. The cleavage of three target mRNAs by miRNA binding was validated in 5' RACE experiments. Conclusions:We identified new plant miRNAs conserved between Arabidopsis and O. sativa and report a wide range of transcripts as potential miRNA targets. Because MPSS data are generated from polyadenylated RNA molecules, our results suggest that at least some miRNA precursors are polyadenylated at certain stages. The broad range of putative miRNA targets indicates that miRNAs participate in the regulation of a variety of biological processes.
Authors: Liming Lai and Xijin Ge
Collection: miRNA
